Pathway figure: N-Acetylaspartylglutamate (NAAG) IS an agonist at mGluR3 in Vivo and in Vitro
Paper: N-Acetylaspartylglutamate (NAAG) IS an agonist at mGluR3 in Vivo and in Vitro. Joseph H. Neale. J Neurochem. ;119(5):891-895. PMC3202081, F1a
Text mining of the figure suggests these Homo sapiens genes: GRM7, GRM8, GRM5, GRM6, GRM3, GRM4, RIMKLB, GRM1, GRM2, FOLH1

Caption: A. Neurons expressing NAAG synthetase I (NAAGS I) mediate the synthesis of NAAG but not NAAG2. In this cell, NAAG is co-released with a primary amine transmitter, such as glutamate, under conditions of elevated neuronal activity. NAAG is released into the perisynaptic space where it activates presynaptic and glial type 3 metabotropic glutamate receptors (mGluR3). NAAG is inactivated by glutamate carboxypeptidases II (GCPII) and III (GCPIII), forming N-acetylaspartate (NAA) and glutamate (Glu), which are transported into glial cells. Inhibition of the peptidases GCPII and GCPIII by a NAAG peptidase inhibitor, such as ZJ43, reduces inactivation of NAAG and raises perisynaptic NAAG level. In animal models, the NAAG peptidase inhibitor-mediated elevation of peptide levels increases the activation of mGluR3 receptors on axon endings, inhibiting transmitter release and reducing pathology. In a second neuroprotective pathway, NAAG activation of mGlu3 receptors on glial cells stimulates the release of a trophic factor, transforming growth factor β (TGF-β). B. Neuron synthesizing NAAG2 via NAAG synthetase II (NAAGS II) may release both NAAG and NAAG2.
